RHEA:67464: propanoyl-CoA + H2O = propanoyl-4'-phosphopantetheine + adenosine 3',5'-bisphosphate + 2 H(+)

Left side:
- propanoyl-CoA [propionyl-CoA(4−)]: CHEBI:57392; formula C24H36N7O17P3S, charge -4; SMILES CCC(=O)SCCNC(=O)CCNC(=O)[C@H](O)C(C)(C)COP(=O)([O-])OP(=O)([O-])OC[C@H]1O[C@@H](n2cnc3c(N)ncnc32)[C@H](O)[C@@H]1OP(=O)([O-])[O-]
- H2O [water]: CHEBI:15377; formula H2O, charge 0; SMILES O
Right side:
- propanoyl-4'-phosphopantetheine [S-propionyl-4'-phosphopantetheine(2−)]: CHEBI:172362; formula C14H25N2O8PS, charge -2; SMILES CCC(=O)SCCNC(=O)CCNC(=O)[C@H](O)C(C)(C)COP(=O)([O-])[O-]
- adenosine 3',5'-bisphosphate [adenosine 3',5'-bismonophosphate(4−)]: CHEBI:58343; formula C10H11N5O10P2, charge -4; SMILES Nc1ncnc2c1ncn2[C@@H]1O[C@H](COP(=O)([O-])[O-])[C@@H](OP(=O)([O-])[O-])[C@H]1O
- 2 x H(+) [hydron]: CHEBI:15378; formula H, charge 1; SMILES [H+]
Reaction SMILES (left to right): CCC(=O)SCCNC(=O)CCNC(=O)[C@H](O)C(C)(C)COP(=O)([O-])OP(=O)([O-])OC[C@H]1O[C@@H](N2C=NC3=C2N=CN=C3N)[C@H](O)[C@@H]1OP(=O)([O-])[O-].[H]O[H]>>CCC(=O)SCCNC(=O)CCNC(=O)[C@H](O)C(C)(C)COP(=O)([O-])[O-].NC1=NC=NC2=C1N=CN2[C@@H]1O[C@H](COP(=O)([O-])[O-])[C@@H](OP(=O)([O-])[O-])[C@H]1O.[H+].[H+]
Status: approved, chemically balanced.
Gene Ontology function: GO:0010945 coenzyme A diphosphatase activity
Specific form of: an acyl-CoA + H2O = an acyl-4'-phosphopantetheine + adenosine 3',5'-bisphosphate + 2 H(+) (RHEA:50044)

Enzymes curated in Swiss-Prot (11 proteins, 7 organisms):
- Mus musculus (Mouse): Nudt19, Acyl-coenzyme A diphosphatase NUDT19 (P11930; physiological direction left-to-right; experimental; PMID:29378847); Nudt7, Peroxisomal coenzyme A diphosphatase NUDT7 (Q99P30; physiological direction left-to-right; experimental; PMID:29378847); Nudt8, Mitochondrial coenzyme A diphosphatase NUDT8 (Q9CR24; physiological direction left-to-right; experimental; PMID:31004344)
- Gallus gallus (Chicken): NUDT19, Acyl-coenzyme A diphosphatase NUDT19 (Q5ZL13; physiological direction left-to-right; by similarity)
- Homo sapiens (Human): NUDT19, Acyl-coenzyme A diphosphatase NUDT19 (A8MXV4; physiological direction left-to-right; by similarity); NUDT7, Peroxisomal coenzyme A diphosphatase NUDT7 (P0C024; physiological direction left-to-right; by similarity); NUDT8, Mitochondrial coenzyme A diphosphatase NUDT8 (Q8WV74; physiological direction left-to-right; by similarity)
- Mus caroli (Ryukyu mouse) (Ricefield mouse): Nudt19, Acyl-coenzyme A diphosphatase NUDT19 (Q7M0H3; physiological direction left-to-right; by similarity)
- Mus saxicola (Elliot's brown spiny mouse) (Rock-loving mouse): Nudt19, Acyl-coenzyme A diphosphatase NUDT19 (Q7M0H4; physiological direction left-to-right; by similarity)
- Rattus norvegicus (Rat): Nudt19, Acyl-coenzyme A diphosphatase NUDT19 (Q6AYD9; physiological direction left-to-right; by similarity)
- Xenopus laevis (African clawed frog): nudt19, Acyl-coenzyme A diphosphatase NUDT19 (Q5PQ50; physiological direction left-to-right; by similarity)

Literature: PMID:31004344
